Organism: Pseudomonas aeruginosa PAO1
Location: Cytoplasmic Membrane

## Gene Ontology
Component: integral component of membrane

Protein: conserved hypothetical protein (PA2549); also called ygjT